Pathway figure: Crosstalk between DDR and immune system
Paper: The Interplay Between the DNA Damage Response, RNA Processing and Extracellular Vesicles. Xiangbing Meng, et al. Front Oncol. 2019;9:1538. PMC6978769, F2

Caption: Crosstalk between DDR and immune system. (A) PD-L1 can increase mRNA stability of DNA damage response genes as a RNA binding protein in cancer cells. PD-L1 antibody H1A can increase sensitivity to DNA damage agents by reducing PD-L1 mediated stability of DDR transcripts. (B) DNA damage agents and PARP inhibitors can induce STING pathway to activate immune system.
